MIBiG BGC0002120: nocathioamide A

Organism: Nocardia terpenica IFM 0706 (NCBI taxon 455432)
Biosynthetic class: ribosomal, RiPP (RiPP type Lanthipeptide; precursor peptide ntaA, core MKMMKRNEEVAESGYDDFDLNIIDSSMFDDESSRPAAPACHTLSSLPCCAN)
Locus: JABMCZ010000005.1, positions 100790-118707
Annotation: completeness complete, quality questionable.

Compounds
nocathioamide A: C54H74N16O15S4, 1315.4481 Da; SMILES C=C1NC(=O)C2CSCC3NC(=O)C(CSC(C)C(NC(=S)C(CC4=CN=C[NH]4)NC(=O)C4=CSC(C(C)NC(C)=O)=N4)C(=O)N[C@@H](CC(C)C(=O)NC(=O)CC(C(=O)O)NC(=O)C(C)NC3=O)C(=O)N2)NC(=O)[C@H]2CCCN2C(=O)[C@@H](CC(C)C)NC1=O; structure evidence: NMR; Mass spectrometry; database ids npatlas:NPA033270

Genes, in cluster order
ntaJ (HPY32_36370, NQE92404.1; 614 aa, - strand): TOMM precursor leader peptide-binding protein. predicted role: biosynthetic; domains YcaO, TIGR03604
ntaI (HPY32_36375, NQE92405.1; 617 aa, - strand): hypothetical protein
ntaH (HPY32_36380, NQE92406.1; 424 aa, - strand): GNAT family N-acetyltransferase
ntaG (HPY32_36385, NQE92407.1; 286 aa, - strand): hypothetical protein. predicted role: biosynthetic; domains Lant_dehydr_C
ntaF (HPY32_36390, NQE92408.1; 830 aa, - strand): hypothetical protein. predicted role: biosynthetic; domains Lant_dehydr_N
ntaE (HPY32_36395, NQE92409.1; 512 aa, - strand): SagB/ThcOx family dehydrogenase. predicted role: biosynthetic; domains PF00881
ntaD (HPY32_36400, NQE92410.1; 193 aa, - strand): alpha/beta fold hydrolase. predicted role: biosynthetic, additional; domains Abhydrolase_6
ntaC (HPY32_36405, NQE92411.1; 377 aa, - strand): methyltransferase domain-containing protein. predicted role: biosynthetic, additional; domains PCMT
ntaB (HPY32_36410, NQE92412.1; 421 aa, - strand): lanthionine synthetase C family protein. predicted role: biosynthetic, additional; domains LANC_like
ntaA (HPY32_36415, NQE92413.1; 51 aa, - strand): hypothetical protein
ntaK (HPY32_36420, NQE92414.1; 426 aa, + strand): hypothetical protein. predicted role: biosynthetic; domains TfuA
ntaL (HPY32_36425, NQE92415.1; 391 aa, + strand): YcaO-like family protein. predicted role: biosynthetic; domains YcaO
ntaM (HPY32_36430, NQE92416.1; 394 aa, + strand): cytochrome P450. predicted role: biosynthetic, additional; domains p450
ntaN (HPY32_36435, NQE92417.1; 155 aa, + strand): GNAT family N-acetyltransferase

References: PMID 32816977